Lipoprotein biosynthesis (signal peptide cleavage) in Staphylococcus aureus (strain USA300)

Class: Protein modification

Member: Lipoprotein signal peptidase, gene lspA (SAUSA300_1089), UniProt Q2FHP2, EC 3.4.23.36
  Release of signal peptides from bacterial membrane prolipoproteins. Hydrolyzes -Xaa-Yaa-Zaa-|-(S,diacylglyceryl)Cys-, in which Xaa is hydrophobic (preferably Leu), and Yaa (Ala or Ser) and Zaa (Gly or Ala) have small, neutral side chains. PMID:31919415
  Regulation: Inhibited by the antibiotics globomycin and myxovirescin. They act by blocking the catalytic dyad.
  Location: Cell membrane; Multi-pass membrane protein
  Function: This protein specifically catalyzes the removal of signal peptides from prolipoproteins.
  Evidence for the pathway: by sequence model
